manumycin
organism not stated, Comparative Toxicogenomics Database, MeSH C054474

Manumycin results in decreased farnesylation of protein:
- HRAS (PMID 21211511)

Interactions in context:
- SOD1 results in decreased susceptibility to manumycin (PMID 19409983)
- TXN results in decreased susceptibility to manumycin (PMID 19409983)
